GabR regulon
Burkholderia pseudomallei K96243, RegPrecise 3

Biological process: Gamma-aminobutyrate utilization
Effector: Gamma-aminobutyric acid
Regulator family: GntR/MocR
Regulator locus tag: BPSS1739, BPSS0282
Regulog: GabR - Burkholderia
Regulator type: Transcription factor
Size: 6 genes in 2 operons
Method: comparative genomics reconstruction; positions are relative to the first gene's start codon

Regulated operons:
- gbtA-gbtD-gbtB-gbtC. Site: GTGGTTC-(16)-ATGGTTC-(9)-GAACCGT at -107 (score 11.9). Genes: gbtA (BPSS1738): Predicted gamma-aminobutyrate ABC transporter, ATP-binding component; gbtD (BPSS1737): Predicted gamma-aminobutyrate ABC transporter, periplasmic binding protein; gbtB (BPSS1736): Predicted gamma-aminobutyrate ABC transporter, permease component; gbtC (BPSS1735): Predicted gamma-aminobutyrate ABC transporter, permease component.
- gabT-gabD. Site: TTGGCTC-(16)-ATGGCTC-(9)-GAGCCAA at -139 (score 11.9). Genes: gabT (BPSS0281): Gamma-aminobutyrate:alpha-ketoglutarate aminotransferase (EC 2.6.1.19); gabD (BPSS0280): Succinate-semialdehyde dehydrogenase [NADP+] (EC 1.2.1.16).
